A KEGG ortholog group

Name of this ortholog: Yersinia phage exonuclease
KEGG ortholog K27547
